CDK13 (Homo sapiens): relations recorded in PhosphoSitePlus

CDK13 controls phosphorylation of EIF4B [PMID 15071500, 16083285, 16674116, 16763566, 16964243, 17081983 and 52 more]; EIF4EBP1 [PMID 9465032, 10364159, 10942774, 11410517, 11553333, 11691836 and 195 more]; POLR2A [PMID 10364292, 10886368, 10958691, 10995388, 11425311, 12721286 and 70 more]; SERINC5 [PMID 34380030].
CDK13 has its phosphorylation controlled by CHEK1 [PMID 15144186, 16964243, 18669648, 18691976, 19369195, 19651622 and 26 more].